5,6,7,8-tetrahydromethanopterin hydro-lyase (formaldehyde-adding, 5,10-methylenetetrahydromethanopterin-forming)
KEGG reaction R08058

Equation
5,6,7,8-Tetrahydromethanopterin + Formaldehyde <=> 5,10-Methylenetetrahydromethanopterin + H2O

Compounds
- H2O (C00001, H2O)
- Formaldehyde (C00067, CH2O)
- 5,6,7,8-Tetrahydromethanopterin (C01217, C30H45N6O16P)
- 5,10-Methylenetetrahydromethanopterin (C04377, C31H45N6O16P)

Substrate-product pairs
- 5,6,7,8-Tetrahydromethanopterin / 5,10-Methylenetetrahydromethanopterin (RC01583)
- Formaldehyde / 5,10-Methylenetetrahydromethanopterin (RC01795)

Pathways
- Methane metabolism (map00680)
- Metabolic pathways (map01100)
- Microbial metabolism in diverse environments (map01120)
- Carbon metabolism (map01200)

Enzymes
- 5,6,7,8-tetrahydromethanopterin hydro-lyase (EC 4.2.1.147)

Orthologs
- 5,6,7,8-tetrahydromethanopterin hydro-lyase (fae, K10713)
- bifunctional enzyme Fae/Hps (fae-hps, K13812)

Cross-references
- RHEA: 24681
